TRAP1: innate immunity interactions
Curated in InnateDB. Organism: Homo sapiens.

ADRB2 physically associates with TRAP1 (physical association). coimmunoprecipitation, epithelial cell, embryonic kidney cell line, PMID 23798571